Receptor: AGR2
Organism: Homo sapiens
Protein name: Anterior gradient protein 2 homolog

Ligands in cell-cell communication lists:
1. LYPD3 (Ly6/PLAUR domain-containing protein 3): listed by CellTalkDB, LIANA consensus, LRdb, OmniPath ligrecextra, Ramilowski 2015, iTALK; putative; PMID 32140067, 12592373, 20888340
2. MUC2 (Mucin-2): listed by Cellinker (via LIANA), LRdb, OmniPath ligrecextra, Ramilowski 2015, connectomeDB2020, iTALK; secreted ligand; literature supported; PMID 19359471, 34237462